Enzyme: Fer
Species: Mus musculus
Database: iPTMnet
Note: the organism is that of the substrates

Substrates (phosphorylation sites) (2):
- Fer (FER tyrosine kinase): Y616 (UniProt); Y715 (UniProt); PMID 19159681, 10074905
- Ptpn1 (protein tyrosine phosphatase, non-receptor type 1): Y152 (RLIMS-P); PMID 15226396
